EC 3.5.3.20: diguanidinobutanase (BRENDA)
Reaction: 1,4-Diguanidinobutane + H2O = agmatine + Urea
Class: Hydrolases > Acting on carbon-nitrogen bonds, other than peptide bonds > In linear amidines
Synonyms: diguanidinobutane amidinohydrolase

Protein:
- Pseudomonas putida [Yorifuji 1989, Shoeb 1995]

Natural substrates and products:
- 1,4-diguanidinobutane + H2O -> agmatine + urea; Pseudomonas putida [Yorifuji 1989, Shoeb 1995]

Substrates and products:
- 1,3-diguanidinopropane + H2O -> ?; Pseudomonas putida [Shoeb 1995]
- 1,5-diguanidinopentane + H2O -> ?; Pseudomonas putida [Shoeb 1995]
- 1,6-diguanidinohexane + H2O -> ?; Pseudomonas putida [Shoeb 1995]
- 1,7-diguanidinoheptane + H2O -> ?; Pseudomonas putida [Shoeb 1995]
- 1,8-diguanidinooctane + H2O -> ?; Pseudomonas putida [Shoeb 1995]
- 1-amino-5-guanidinopentane + H2O -> 1,5-diaminopentane + urea; Pseudomonas putida [Shoeb 1995]
- 1-amino-6-guanidinohexane + H2O -> 1,6-diaminohexane + urea; Pseudomonas putida [Shoeb 1995]
- 1-amino-7-guanidinoheptane + H2O -> 1,7-diaminoheptane + urea; Pseudomonas putida [Shoeb 1995]
- agmatine + H2O -> putrescine + urea (low activity towards agmatine); Pseudomonas putida [Yorifuji 1989, Shoeb 1995]
- diguanidinoalkanoate + H2O -> aminoalkylguanidine + urea (utilization of alkanoates with 3-10 methylen groups); Pseudomonas putida [Yorifuji 1989, Shoeb 1995]

Metals and ions:
- Ca2+ (inert); Pseudomonas putida [Shoeb 1995]
- Co2+ (required for full activity); Pseudomonas putida [Yorifuji 1989, Shoeb 1995]
- Mg2+ (inert); Pseudomonas putida [Shoeb 1995]
- Mn2+ (required for full activity, no inactivation by incubation with 10 mM EDTA); Pseudomonas putida [Yorifuji 1989, Shoeb 1995]
- Mn2+ (two ions per subunit); Pseudomonas putida [Shoeb 1995]
- Ni2+ (required for full activity); Pseudomonas putida [Yorifuji 1989, Shoeb 1995]
- Zn2+ (inert); Pseudomonas putida [Shoeb 1995]

Inhibitors (-):
- 1,10-Diaminodecane (41% inhibition at concentration of 3.0 mM); Pseudomonas putida [Shoeb 1995]
- 1,7-Diaminoheptane (22% inhibition at concentration of 5.0 mM); Pseudomonas putida [Shoeb 1995]
- 1,8-diaminooctane (34% inhibition at concentration of 3.0 mM); Pseudomonas putida [Shoeb 1995]
- 1,9-diaminononane (38% inhibition at concentration of 3.0 mM); Pseudomonas putida [Shoeb 1995]
- 1-amino-5-guanidinopentane (29% inhibition at concentration of 5.0 mM); Pseudomonas putida [Shoeb 1995]
- 5-Guanidinovalerate (10% inhibition at concentration of 5.0 mM); Pseudomonas putida [Shoeb 1995]
- agmatine (28% inhibition at concentration of 5.0 mM); Pseudomonas putida [Shoeb 1995]
- DTNB (11% inhibition at concentration of 5.0 mM); Pseudomonas putida [Shoeb 1995]
- N-carbamoylagmatine (62% inhibition at concentration of 5.0 mM); Pseudomonas putida [Shoeb 1995]
- p-chloromercuribenzoate (complete loss of activity at concentration of 5.0 mM, 30% reactivation by incubation with 10.0 mM 2-mercaptoethanol); Pseudomonas putida [Shoeb 1995]

KM:
- 0.23 mM for 1,8-Diguanidinooctane; Pseudomonas putida [Shoeb 1995]
- 0.24 mM for 1,7-Diguanidinoheptane; Pseudomonas putida [Shoeb 1995]
- 0.33 mM for 1,6-Diguanidinohexane; Pseudomonas putida [Shoeb 1995]
- 0.5 mM for 1,5-Diguanidinopentane; Pseudomonas putida [Shoeb 1995]
- 0.65 mM for 1,4-Diguanidinobutane; Pseudomonas putida [Shoeb 1995]
- 0.7 mM for 1,4-Diguanidinobutane; Pseudomonas putida [Yorifuji 1989]
- 0.91 mM for 1,3-diguanidinopropane; Pseudomonas putida [Shoeb 1995]
- 1 mM for 1-amino-7-guanidinoheptane; Pseudomonas putida [Shoeb 1995]
- 1.3 mM for 1-amino-6-guanidinohexane; Pseudomonas putida [Shoeb 1995]
- 2.5 mM for 1-amino-5-guanidinopentane; Pseudomonas putida [Shoeb 1995]
- 3 mM for agmatine; Pseudomonas putida [Shoeb 1995]

kcat:
- 1330 s-1 for 1,4-Diguanidinobutane (per subunit); Pseudomonas putida [Shoeb 1995]

Subunits:
- tetramer (4*38000 Da, SDS-PAGE); Pseudomonas putida [Shoeb 1995]

Molecular weight:
- 170000 Da (gel filtration); Pseudomonas putida [Shoeb 1995]

pH optimum:
- 10-11; Pseudomonas putida [Yorifuji 1989]
- 10-11 (in sodium carbonate and piperazine hydrochloric buffers); Pseudomonas putida [Shoeb 1995]

pH stability:
- 10 (stable in piperazine hydrochloride); Pseudomonas putida [Shoeb 1995]
- 7-10 (most stable); Pseudomonas putida [Yorifuji 1989]
- 7-8 (stable in potassium phosphate); Pseudomonas putida [Shoeb 1995]
- 7-9 (stable in TRIS-HCl); Pseudomonas putida [Shoeb 1995]

Thermal stability:
- 30 °C (no loss of activity within 2 h in presence of 10 mM EDTA); Pseudomonas putida [Shoeb 1995]
- 40 °C (stable on heating for 15 min); Pseudomonas putida [Yorifuji 1989]
- 40 °C (stable on heating in presence of Mn2+); Pseudomonas putida [Shoeb 1995]
- 50 °C (unstable on heating for 15 min); Pseudomonas putida [Yorifuji 1989]
- 60 °C (complete inactivation in presence and absence of Mn2+); Pseudomonas putida [Shoeb 1995]

Storage:
- pH 7.0-8.0; Pseudomonas putida [Shoeb 1995]
- pH 7.0-9.0; Pseudomonas putida [Shoeb 1995]

Purification:
- full purification; Pseudomonas putida [Shoeb 1995]
- partial purification; Pseudomonas putida [Yorifuji 1989]

Application:
- synthesis (preparation of pure agmatine sulfate); Pseudomonas putida [Shoeb 1995]

References:
[Yorifuji 1989] Yorifuji, T.; Kaneoke, M.; Shimizu, E.; Shiota, K.; Matsuo, R. Degradation of alpha,omega-diguanidinoalkanoates and a novel enzyme, diguanidinobutane amidohydrolase in Pseudomonas putida (1989), Agric. Biol. Chem., 53, 3003-3009.
[Shoeb 1995] Shoeb, S.M.; Kaneoke, M.; Shimizu, E.; Yorifuji, T. Diguanidinobutanase of Pseudomonas putida and enzymatic preparation of agmatine from 1,4-diguanidinobutanate (1995), Appl. Microbiol. Biotechnol., 44, 94-99.